Organism: Neisseria meningitidis serogroup C / serotype 2a (strain ATCC 700532 / DSM 15464 / FAM18)

Sub-pathway: UMP from uracil
Step 1 of 1: Uracil phosphoribosyltransferase, gene upp (NMC0727), UniProt A1KT34, EC 2.4.2.9
  UMP + diphosphate = 5-phospho-alpha-D-ribose 1-diphosphate + uracil [RHEA:13017]
  Cofactors: Mg(2+)
  Regulation: Allosterically activated by GTP.
  Function: Catalyzes the conversion of uracil and 5-phospho-alpha-D-ribose 1-diphosphate (PRPP) to UMP and diphosphate.
  Evidence for the pathway: by sequence model

Pathway: UMP biosynthesis via salvage pathway (pyrimidine metabolism) in Neisseria meningitidis serogroup C / serotype 2a (strain ATCC 700532 / DSM 15464 / FAM18).
